Swainston2016 - Reconstruction of human metabolic network (Recon 2.2) (BioModels MODEL1603150001): Hyaluronan metabolism
Organism: Homo sapiens
5 reactions and 7 genes.

1. beta-glucuronidase, lysosomal (GLCAASE8ly), EC 3.2.1.31
   water + hyaluronic acid => D-glucuronate + hyaluronan degradation product 1 + 2 proton  (lysosome)
   Genes: GUSB or HYAL3
   Evidence: PMID 3468507, 3924735, 3987656

2. beta-N-acetylhexosaminidase, lysosomal (NACHEX27ly), EC 3.2.1.52
   water + hyaluronan degradation product 1 => aldehydo-N-acetyl-D-glucosamine + 3-(4-deoxy-beta-D-gluc-4-enosyluronic acid)-N-acetyl-D-glucosamine  (lysosome)
   Genes: (HEXA and HEXB) or HEXA or HEXB
   Evidence: PMID 10336991, 11707436, 12562784

3. beta-glucuronidase, lysosomal (GLCAASE9ly), EC 3.2.1.31
   2 water + 3-(4-deoxy-beta-D-gluc-4-enosyluronic acid)-N-acetyl-D-glucosamine => aldehydo-N-acetyl-D-glucosamine + D-glucuronate  (lysosome)
   Genes: GUSB
   Evidence: PMID 3468507, 3924735, 3987656

4. hyaluronan synthase (HAS1), EC 2.4.1.212
   UDP-N-acetyl-alpha-D-glucosamine(2-) [cytoplasm] + UDP-alpha-D-glucuronate(3-) [cytoplasm] => 2 proton [cytoplasm] + 2 UDP(3-) [cytoplasm] + 3-(4-deoxy-beta-D-gluc-4-enosyluronic acid)-N-acetyl-D-glucosamine [extracellular space]
   Genes: HAS1 or HAS2 or HAS3
   Evidence: PMID 12512858, 8651928, 8798477, 8798544, 9083017

5. hyaluronan synthase (HAS2), EC 2.4.1.212
   3-(4-deoxy-beta-D-gluc-4-enosyluronic acid)-N-acetyl-D-glucosamine [extracellular space] + UDP-N-acetyl-alpha-D-glucosamine(2-) [cytoplasm] + UDP-alpha-D-glucuronate(3-) [cytoplasm] + 2 proton [extracellular space] => 2 proton [cytoplasm] + 2 UDP(3-) [cytoplasm] + hyaluronic acid [extracellular space]
   Genes: HAS1 or HAS2 or HAS3
   Evidence: PMID 12512858, 8651928, 8798477, 8798544, 9083017